Organism: Saccharomyces cerevisiae S288C
Source: YeastPathways SGD 22.5

Reaction steps:
1. glutaryl-CoA + an oxidized electron-transfer flavoprotein + H+ <=> (E)-glutaconyl-CoA + a reduced electron-transfer flavoprotein
2. (E)-glutaconyl-CoA + H+ => CO2 + crotonyl-CoA (EC 4.1.1.70)
3. H2O + crotonyl-CoA => (S)-3-hydroxybutanoyl-CoA (EC 4.2.1.150)
   no enzyme is linked to this step in the database
4. (S)-3-hydroxybutanoyl-CoA + NAD+ <=> acetoacetyl-CoA + NADH + H+ (EC 1.1.1.35)
   no enzyme is linked to this step in the database
5. acetoacetyl-CoA + coenzyme A <=> 2 acetyl-CoA (EC 2.3.1.16, 2.3.1.9)
   enzyme: acetyl-CoA C-acyltransferase, encoded by POT1 (YIL160C)
   enzyme: acetyl-CoA acetyltransferase, encoded by ERG10 (YPL028W); evidence: experimental. Note: Cytoplasmic acetyl-CoA acetyltransferase catalyzes the first reaction in the mevalonate pathway. [PMID 7989303, 9885152]

Genes (4): POT1, ERG10, FOX2, PHS1

The pathway described above is: glutaryl-CoA degradation

Identifier: PWY-5177
Pathway class: Carboxylic Acid Degradation
